# CASP8
Organism: Homo sapiens
Modification: cleavage
Protein name: Caspase-8

Substrates and sites (the sources may list a subunit or partner of the modifying enzyme):
BCAP31: Asp164 [HPRD; PMID 12668660]; Asp238 [HPRD; PMID 12668660]
BID: Asp60 [SIGNOR; PMID 9727492]
CASP3: Asp175 [HPRD; PMID 11437602]
EIF2AK2: Asp251 [HPRD; PMID 11555640]
PCYT1A: Asp28 [HPRD; PMID 12052891]
PLEC: Asp2228 [HPRD; PMID 10891503]; Asp2238 [HPRD; PMID 10891503]; Asp2246 [HPRD; PMID 10891503]; Asp2260 [HPRD; PMID 10891503]; Asp2264 [HPRD; PMID 10891503]; Asp2397 [HPRD; PMID 10891503]
PSEN1: Asp333 [HPRD, SIGNOR; PMID 10069390]; Asp345 [SIGNOR; PMID 10069390]
PSEN2: Asp326 [HPRD, SIGNOR; PMID 10069390, 9219695, 9990034]; Asp328 [HPRD; PMID 10069390]; Asp329 [HPRD, SIGNOR; PMID 10069390]
RIPK1: Asp324 [HPRD, SIGNOR; PMID 10521396, 12215447]
RNF31: Asp348 [SIGNOR; PMID 32122970]; Asp387 [SIGNOR; PMID 32122970]
TRAF1: Asp163 [HPRD; PMID 11098060, 11181075]
VIM: Asp259 [HPRD; PMID 10469173, 11423904]